A human signalling or metabolic network element (an asterisk marks a variant)

Definition:
(FN1,FBN1,DPP,OPN,THBS,LAP) -> ITGA5+ITGB1 -> (Adaptor,FAK,Src)

Steps:
1) (FN1,FBN1,DPP,OPN,THBS,LAP) ((FN1, FBN1, DSPP, SPP1, (THBS1, THBS2, THBS3, THBS4, COMP), (THBS1, THBS2, THBS3, THBS4, COMP), TGFB1)) activates ITGA5+ITGB1.
2) ITGA5+ITGB1 activates (Adaptor,FAK,Src) ((((FLNA, FLNB), (TLN1, TLN2), (ACTN4, ACTN1), PXN, VCL, (FERMT1, FERMT2, FERMT3), (PARVA, PARVB, PARVG), (LIMS1, LIMS2)), PTK2, SRC)).

Genes:
* FN1; fibronectin 1 (GeneID 2335)
* FBN1; fibrillin 1 (GeneID 2200)
* DSPP; dentin sialophosphoprotein (GeneID 1834)
* SPP1; secreted phosphoprotein 1 (GeneID 6696)
* THBS1; thrombospondin 1 (GeneID 7057)
* THBS2; thrombospondin 2 (GeneID 7058)
* THBS3; thrombospondin 3 (GeneID 7059)
* THBS4; thrombospondin 4 (GeneID 7060)
* COMP; cartilage oligomeric matrix protein (GeneID 1311)
* TGFB1; transforming growth factor beta 1 (GeneID 7040)
* ITGA5; integrin subunit alpha 5 (GeneID 3678)
* ITGB1; integrin subunit beta 1 (GeneID 3688)
* FLNA; filamin A (GeneID 2316)
* FLNB; filamin B (GeneID 2317)
* TLN1; talin 1 (GeneID 7094)
* TLN2; talin 2 (GeneID 83660)
* ACTN4; actinin alpha 4 (GeneID 81)
* ACTN1; actinin alpha 1 (GeneID 87)
* PXN; paxillin (GeneID 5829)
* VCL; vinculin (GeneID 7414)
* FERMT1; FERM domain containing kindlin 1 (GeneID 55612)
* FERMT2; FERM domain containing kindlin 2 (GeneID 10979)
* FERMT3; FERM domain containing kindlin 3 (GeneID 83706)
* PARVA; parvin alpha (GeneID 55742)
* PARVB; parvin beta (GeneID 29780)
* PARVG; parvin gamma (GeneID 64098)
* LIMS1; LIM zinc finger domain containing 1 (GeneID 3987)
* LIMS2; LIM zinc finger domain containing 2 (GeneID 55679)
* PTK2; protein tyrosine kinase 2 (GeneID 5747)
* SRC; SRC proto-oncogene, non-receptor tyrosine kinase (GeneID 6714)

Name of this network: Integrin alpha5beta1 signaling
KEGG network element N01980, Homo sapiens
Type: Reference

Network maps:
* Integrin signaling (nt06548)

Pathways:
* Integrin signaling (hsa04518)

References:
* Goodman SL and Picard M. Integrins as therapeutic targets. Trends Pharmacol Sci 33:405-12 (2012) doi:10.1016/j.tips.2012.04.002
* Takada Y et al. The integrins. Genome Biol 8:215 (2007) doi:10.1186/gb-2007-8-5-215
* Pang X et al. Targeting integrin pathways: mechanisms and advances in therapy. Signal Transduct Target Ther 8:1 (2023) doi:10.1038/s41392-022-01259-6
